MNXR117079: (glutathione-S-yl)(1H-indol-3-yl)acetonitrile gamma-glutamylhydrolase

Reaction: 2-(glutathion-S-yl)-2-(1H-indol-3-yl)acetonitrile (MNXM11869) + H2O (WATER) = 2-(glycyl-L-cystein-S-yl)-2-(1H-indol-3-yl)acetonitrile (MNXM11870) + L-glutamate (MNXM741173)
Mass and charge balanced.
Compounds:
- 2-(glutathion-S-yl)-2-(1H-indol-3-yl)acetonitrile (MNXM11869; chebi:64981), C20H22N5O6S, charge -1, SMILES N#CC(SC[C@H](NC(=O)CC[C@H]([NH3+])C(=O)[O-])C(=O)NCC(=O)[O-])C1=CNC2=C1C=CC=C2
- H2O (WATER; mnx:WATER), H2O, charge 0, SMILES [H]O[H]
- 2-(glycyl-L-cystein-S-yl)-2-(1H-indol-3-yl)acetonitrile (MNXM11870; chebi:136832), C15H16N4O3S, charge 0, SMILES N#CC(SC[C@H]([NH3+])C(=O)NCC(=O)[O-])C1=CNC2=CC=CC=C21
- L-glutamate (MNXM741173; chebi:29985), C5H8NO4, charge -1, SMILES [NH3+][C@@H](CCC(=O)[O-])C(=O)[O-]
EC numbers: 3.4.19.16 (glucosinolate gamma-glutamyl hydrolase)

The same reaction in each source database:
- KEGG R11794 ((glutathione-S-yl)(1H-indol-3-yl)acetonitrile gamma-glutamylhydrolase): (Glutathione-S-yl)(1H-indol-3-yl)acetonitrile + H2O <=> (L-Cysteinylglycine-S-yl)(1H-indol-3-yl)acetonitrile + L-Glutamate
- MetaCyc RXN-11664: (glutathion-S-yl)(1H-indol-3-yl)acetonitrile + H2O => (L-cysteinylglycin-S-yl)(1H-indol-3-yl)acetonitrile + L-glutamate
- Rhea 52768: 2-(glutathion-S-yl)-2-(1H-indol-3-yl)acetonitrile + H2O = 2-(glycyl-L-cystein-S-yl)-2-(1H-indol-3-yl)acetonitrile + L-glutamate
- ModelSEED rxn45964: H2O + 2-amino-4-({1-[(carboxymethyl)carbamoyl]-2-{[cyano(1H-indol-3-yl)methyl]sulfanyl}ethyl}carbamoyl)butanoic acid = L-Glutamate + 2-amino-4-[(1-carboxy-2-{[cyano(1H-indol-3-yl)methyl]sulfanyl}ethyl)carbamoyl]butanoic acid
